Pathway figure: Cancer hallmarks by the crosstalk between VEGF and Rho GTPase signaling pathways
Paper: The Role of Rho GTPases in VEGF Signaling in Cancer Cells. Nada El Baba, et al. Anal Cell Pathol (Amst). 2020;2020:2097214. PMC7182966, Figure 3
Automatic matches of the figure's words to Homo sapiens gene names (unchecked): PIGP, RHOA, CDC42, RAC1, SRC

Caption: Regulation of cancer hallmarks by the crosstalk between VEGF and Rho GTPase signaling pathways. The formation of cytoplasmic structures, cell migration, invasion, EMT, ROS production, and cell proliferation can be modulated by binding of VEGFA, VEGFB, or VEGFC to their corresponding VEGFR or NRP receptors. VEGFC interacts with Rho GTPases to upregulate Src and p38 MAP kinase activity. VEGFA and VEGFB modulation of cancer hallmarks involves the activation of Rho GTPases and their downstream effectors (ROCK, mDia, and p27) as well as the MAPK pathway.
